# PhsR regulon

Organism: Shewanella sp ANA-3
Source: RegPrecise 3
Regulator type: Transcription factor
Regulation mode: activator
Size: 3 genes in 1 operons
Method: comparative genomics reconstruction; positions are relative to the first gene's start codon

Regulated operons:
- phsA-phsB-phsC. Site: GCCTATGTGGTTTACCACAATATC at -209 (score 6.7). Genes: phsA (Shewana3_3619): Thiosulfate reductase precursor (EC 1.-.-.-); phsB (Shewana3_3618): Thiosulfate reductase electron transport protein phsB; phsC (Shewana3_3617): Thiosulfate reductase cytochrome B subunit.

Biological process: Thiosulfate reduction
Effector: Thiosulfate
Regulator family: LuxR
Regulator locus tag: Shewana3_3697
Regulog: PhsR - Shewanellaceae
